Pathway figure: Amino acid metabolism in chondrocytes
Paper: The role of metabolites in the progression of osteoarthritis: Mechanisms and advances in therapy. Xiaofeng Liu, et al. J Orthop Translat. 2025 Jan;50(NA). PMC11762942, F3
Candidate Homo sapiens genes, from OCR of the figure and alias matching: MMP1, SOX9, OAT

Caption: Amino acid metabolism in chondrocytes.Glutamine protects OA chondrocytes by inhibiting the Jun N-terminal kinase (JNK) and nuclear factor-κB (NF-κB) signaling pathways to promote the expression of proteoglycans and inhibit the expression of MMP-1, MMP-13 and ADAMTS-5. ADMA affects the metabolism of chondrocytes through the ubiquitin‒proteasome pathway, reducing anabolic factors (COL2A1 and aggrecan) and increasing catabolic factors (MMP3 and MMP13), inducing degeneration and senescence of chondrocytes, and reducing extracellular matrix deposition, thus accelerating the progression of OA. Downregulation of dimethylarginine dimethylaminohydrolase-1 (DDAH1) leads to increased ADMA levels in OA patients
